Relations of Homo sapiens MIR4423 in Comparative Toxicogenomics Database, through Pathway Commons

MIR4423 is affected by doxorubicin [PMID 26842497]; etoposide [PMID 29397400]; paraquat [PMID 28619522]; sodium arsenite [PMID 28972549].